A KEGG ortholog group

[Functional classification]
  KEGG Orthology (KO) > Brite Hierarchies > Protein families: genetic information processing > Membrane trafficking
  Membrane trafficking > Endoplasmic reticulum (ER) - Golgi transport > Forward pathways > PDI family proteins

This ortholog is protein disulfide-isomerase-like protein of the testis.
KEGG ortholog K20354
Symbol: PDILT

[Genes in model organisms]
  Homo sapiens (human): PDILT
  Mus musculus (house mouse): Pdilt
  Rattus norvegicus (rat): Pdilt
  Danio rerio (zebrafish): zgc:136472

[References]
  van Lith M et al. A developmentally regulated chaperone complex for the endoplasmic reticulum of male haploid germ cells. Mol Biol Cell 18:2795-804 (2007) doi:10.1091/mbc.E07-02-0147
